Cilium organization enabled by wdr31 Drer
GO-CAM causal activity model. Organism: Danio rerio.
Gene products: wdr31

Activities:
1. activity of wdr31 [mutant phenotype: PMID 37208194]
   is causally upstream of or within cilium organization [mutant phenotype: PMID 37208194]